Leucomycin A7
KEGG compound C14060

Properties
  Formula: C38H63NO14
  Exact mass: 757.4249
  Mol weight: 757.90

Classification
  Lipids > PK  Polyketides > PK04 Macrolides and lactone polyketides

Cross-references
  CAS: 18361-47-2
  PubChem: 854298
  KNApSAcK: C00018745
  NIKKAJI: J990C
